A drug

## Properties
Formula: C18H18O3
Exact mass: 282.1256
Mol weight: 282.33

## Efficacy
Antipsychotic, Estrogen receptor beta agonist

## Targets
NR3A2 (ESR2)

## Class
Hormonal agent
DG01584  Estrogen receptor agonist
DG01630  beta-Estrogen receptor agonist

This drug is Erteberel (USAN/INN).
KEGG drug D09899

## Classification
Drug groups > Hormonal agent > DG01584  Estrogen receptor agonist > DG01630  beta-Estrogen receptor agonist
Target-based classification of drugs > Nuclear receptors > Estrogen like receptors > Estrogen receptor > NR3A2 (ESR2)

## Comment
Treatment of schizophrenia

## Cross-references
CAS: 533884-09-2
PubChem: 135626644
PDB-CCD: I0G[PDBj]
LigandBox: D09899
